Possible Homo sapiens genes, matched automatically to the figure's text: FURIN, MDK, TCF4, AKT3, CACNB2, EP300, DRD2, SREBF2, RRAS, SREBF1, MED19, MEF2C, PTN, NCAN, DGKI

Caption: The figure shows two of the top ranked biological processes and pathways derived from Gene ontology and pathway enrichment analysis for the interconnected risk genes (n=79). a) Developmental biology pathway (477129, REACTOME, p=6.3e-9). b) Learning or memory (GO:0007611, p=1.87e-6) and Cognition (GO: 0050890, p=4.64e-6), which consisted of the same set of risk genes. See and .
Paper: Revisiting antipsychotic drug actions through gene networks associated with schizophrenia. Karolina Kauppi, et al. Am J Psychiatry. 2018 Jul 1;175(7):674-682. PMC6028303, F2
Pathway figure: Revisiting antipsychotic drug actions through gene networks associated with schizophrenia.
